Reaction: sulfur (MNXM1107418) + H2 (MNXM1108018) = hydrogen sulfide (MNXM1366460) + H(+) (MNXM1)
Mass and charge balanced.
Compounds:
- sulfur (MNXM1107418; chebi:26833), S, charge 0, SMILES S
- H2 (MNXM1108018; chebi:18276), H2, charge 0, SMILES [H][H]
- hydrogen sulfide (MNXM1366460; chebi:29919), HS, charge -1, SMILES [H][S-]
- H(+) (MNXM1; mnx:PROTON), H, charge 1, SMILES [H+]

The same reaction in each source database:
- MetaCyc: sulfur(0) + H2 => hydrogen sulfide

Names: sulfhydrogenase
EC numbers: 1.12.98.4 (sulfhydrogenase)
Source identifiers: MetaCyc H2SOXIREDPYRO-RXN
MetaNetX MNXR115955
